Reaction: 1,2-Diacyl-sn-glycerol(16:1(9Z)/16:0) + Phosphatidylcholine(22:6(4Z,7Z,10Z,13Z,16Z,19Z)/18:2(9Z,12Z)) = 1-22:6(4Z,7Z,10Z,13Z,16Z,19Z)-2-lysophosphatidylcholine + Triacylglycerol (16:1(9Z)/16:0/18:2(9Z,12Z))
Not balanced or not checked.

The same reaction in each source database:
- BiGG: 1-22:6(4Z,7Z,10Z,13Z,16Z,19Z)-2-lysophosphatidylcholine + Triacylglycerol (16:1(9Z)/16:0/18:2(9Z,12Z)) = 1,2-Diacyl-sn-glycerol(16:1(9Z)/16:0) + Phosphatidylcholine(22:6(4Z,7Z,10Z,13Z,16Z,19Z)/18:2(9Z,12Z))

Names: Phospholipid: diacylglycerol acyltransferase (16:1(9Z)/16:0/18:2(9Z,12Z))

Source identifiers: BiGG PLDAGAT_HDE_PALM_LNA_PC_8_c
MetaNetX MNXR161491
